Possible Homo sapiens genes, matched automatically to the figure's text: IL1B, NLRP3, MYD88, TRAF6, TAB2, TAB1

Caption: NF-κB in the regulation of NLRP3 inflammasome. The activation of NLRP3 inflammasome requires two signals, priming and activation. A prototypical example of priming is bacterial LPS binding to TLR4, leading to the activation of NF-κB signaling. In the nucleus, the active NF-κB promotes the transcription of NF-κB-dependent genes, such as NLRP3, Pro-IL-1β and Pro-IL-18, which are necessary for inflammasome activation. The second signal of inflammasome activation is provided by NLRP3 agonists that activates NLRP3 to trigger inflammasome assembly and mature IL-1β secretion. To date, mitochondrial damage is the most widely studied activating stimuli for NLRP3 pathway in terms of its connection to diverse inflammatory, metabolic and malignant diseases. NF-κB induces delayed accumulation of the autophagy receptor p62, which can specifically bind to mitochondrial poly-ubiquitin chains though E3 ubiquitin ligase Parkin, and thereby, negatively regulate inflammasome activation via mitophagic elimination.
Paper: NF-κB signaling in inflammation. Ting Liu, et al. Signal Transduct Target Ther. 2017;2:17023. PMC5661633, F2
Pathway figure: NFKB in the regulation of NLRP3 inflammasome
